# CFI
Type: protein
Organism: Homo sapiens
Identifier: P05156
Protein name: Complement factor I

Curated causal relations that act on it:
1. CFH (Complement factor H) up-regulates the activity of CFI by binding.
  Evidence (PMID 26806831; Homo sapiens): FH also serves as cofactor for the serine protease factor I (FI) that cleaves C3b into iC3b, unable to form C3 convertase (Fig 1B).
2. JUN (Transcription factor Jun) increases the expression of CFI by transcriptional regulation (indirect).
  Evidence (PMID 10630630; Homo sapiens): The production of CFI by Hep G2 cells was enhanced in a dose- and time-dependent fashion by 12-O-tetradecanoyl-1,2-phorbol 13-acetate (TPA), a potent PKC activator. The enhancement of the activity of transfected chimeric CAT constructs by TPA was abrogated by calphostin C and by pyrrolidine dithiocarbamate (an inhibitor of NF-kappaB and AP-1 transactivation). These results indicate that TPA regulation of CFI gene requires PKC signalling and is mediated by via a TPA response element (TRE) in the CFI promoter region located at -136/-130 and involves the transactivation of AP-1 and NF-kappaB transcription factors
3. NfKb-p65/p50 (complex: NFKB1, RELA) increases the expression of CFI by transcriptional regulation (indirect).
  Evidence (PMID 10630630; Homo sapiens): The production of CFI by Hep G2 cells was enhanced in a dose- and time-dependent fashion by 12-O-tetradecanoyl-1,2-phorbol 13-acetate (TPA), a potent PKC activator. The enhancement of the activity of transfected chimeric CAT constructs by TPA was abrogated by calphostin C and by pyrrolidine dithiocarbamate (an inhibitor of NF-kappaB and AP-1 transactivation). These results indicate that TPA regulation of CFI gene requires PKC signalling and is mediated by via a TPA response element (TRE) in the CFI promoter region located at -136/-130 and involves the transactivation of AP-1 and NF-kappaB transcription factors